Relations of Homo sapiens RCN2 in Comparative Toxicogenomics Database, through Pathway Commons
This database curates links between chemicals and genes. Its gene-to-gene pairs are inferred by rule, often only because both genes are linked to the same chemical, so the cited papers may not show a direct effect.

RCN2 has its expression controlled by FGF2 [PMID 37664457]; NOG [PMID 27188386]; PPARA [PMID 19710929].
RCN2 is affected by 2,2',4,4'-Tetrabromodiphenyl ether [PMID 31675489]; 2,3,7,8-tetrachlorodibenzodioxine [PMID 20106945, 21632981, 33387578]; 2,4,6-tribromophenol [PMID 31675489]; 2,4-dibromophenyl 2,4,6-tribromophenyl ether [PMID 31675489]; 3,3',5,5'-tetrabromobisphenol A [PMID 31675489]; 4,4'-sulfonyldiphenol [PMID 31945527]; Bisphenol B [PMID 34186270]; CGP 52608 [PMID 28238834]; Dithiothreitol [PMID 21692457]; N(alpha)-methyl-L-tryptophan [PMID 31054353]; N-benzyloxycarbonyl-L-leucyl-L-leucyl-L-leucinal [PMID 21692457]; Vitamin E [PMID 19244175]; Zinc deficiency [PMID 22171008]; all-trans-retinoic acid [PMID 33167477]; aristolochic acid A [PMID 33212167]; bisphenol A [PMID 30903817, 31675489, 34186270, 37567409]; bisphenol F [PMID 34186270]; copper(II) sulfate [PMID 19549813]; cyclosporin A [PMID 25562108]; decabromodiphenyl ether [PMID 31675489]; dicrotophos [PMID 28302478]; dorsomorphin [PMID 27188386]; emodin [PMID 16045814]; ivermectin [PMID 32959892]; leflunomide [PMID 28988120].
RCN2 is affected by methyl methanesulfonate [PMID 23649840]; perfluorooctanoic acid [PMID 26879310]; phenobarbital [PMID 19159669]; pirinixic acid [PMID 19710929]; quinoline [PMID 18645022]; ribonucleotide; sunitinib [PMID 31533062]; testosterone [PMID 33359661]; thapsigargin [PMID 21692457, 35544339]; trichostatin A [PMID 26272509, 27188386, 28542535]; valproic acid [PMID 23179753, 25979313, 29154799]; vorinostat [PMID 20543569]; zoledronic acid [PMID 28871336].
RCN2 is in a complex with RORA.